psmd13 (ZFIN:ZDB-GENE-040426-1004)
GO-CAM causal activity model. Organism: Danio rerio.

Annotated activities:
- psmd13 acts causally upstream of or within hemopoiesis [mutant phenotype: PMID 25010335]